Compound: NADPH (part 4 of 4)
KEGG compound C00005

## Reactions
* 12-Demethyl-11,12-dehydropaspaline + Oxygen + NADPH + H+ <=> beta-PC-M6 + NADP+ + H2O (R10357, EC 1.14.13.-)
* beta-PC-M6 + Oxygen + NADPH + H+ <=> 13-Desoxypaxilline + NADP+ + 2 H2O (R10358, EC 1.14.13.-)
* 13-Desoxypaxilline + NADPH + H+ + Oxygen <=> Paxilline + NADP+ + H2O (R10359, EC 1.14.13.-)
* 13-Desoxypaxilline + NADPH + Oxygen + H+ <=> Paspalicine + NADP+ + 2 H2O (R10361)
* Paspalicine + Oxygen + NADPH + H+ <=> Paspalinine + NADP+ + H2O (R10362, EC 1.14.13.-)
* 13-Desoxyterpendole I + NADPH + H+ + Oxygen <=> Terpendole I + NADP+ + H2O (R10366, EC 1.14.13.-)
* 20,21-Diprenylterpendole I + 3 Oxygen + 3 NADPH + 3 H+ <=> Lolitriol + 3 NADP+ + 4 H2O (R10367, EC 1.14.13.-)
* Lolitrem E + NADPH + Oxygen + H+ <=> Lolitrem B + NADP+ + 2 H2O (R10368, EC 1.14.21.-)
* Paspaline + 2 NADPH + 2 H+ + 2 Oxygen <=> Paspaline B + 2 NADP+ + 3 H2O (R10371, EC 1.14.13.-)
* Paspaline + Oxygen + NADPH + H+ <=> Terpendole E + NADP+ + H2O (R10373, EC 1.14.13.-)
* Terpendole E + 4 NADPH + 4 Oxygen + 4 H+ <=> 13-Desoxyterpendole I + Formate + 4 NADP+ + 5 H2O (R10376, EC 1.14.13.-)
* 12-Demethyl-11,12-dehydropaspaline + 3 Oxygen + 3 NADPH + 3 H+ <=> Terpendole I + 3 NADP+ + 3 H2O (R10379, EC 1.14.13.-)
* Terpendole J + NADPH + Oxygen + H+ <=> Terpendole C + NADP+ + 2 H2O (R10381, EC 1.14.21.-)
* Versiconol acetate + NADP+ <=> Versiconal hemiacetal acetate + NADPH + H+ (R10399, EC 1.1.1.353)
* Versiconol + NADP+ <=> Versiconal + NADPH + H+ (R10400, EC 1.1.1.353)
* Kanamycin A + NADP+ <=> 2'-Dehydrokanamycin A + NADPH + H+ (R10417, EC 1.1.1.355)
* (S)-2-Chloropropanoate + NADP+ <=> 2-Chloroacrylate + NADPH + H+ (R10418, EC 1.3.1.103)
* GDP-beta-L-colitose + NADP+ <=> GDP-4-dehydro-3,6-dideoxy-alpha-D-mannose + NADPH + H+ (R10421, EC 1.1.1.356)
* 3alpha-Hydroxysteroid + NADP+ <=> 3-Oxosteroid + NADPH + H+ (R10423, EC 1.1.1.213, 1.1.1.357)
* Aldopyranose + NADP+ <=> Aldono-1,5-lactone + NADPH + H+ (R10429, EC 1.1.1.359)
* Hydrogen sulfide + NADP+ <=> Sulfur + NADPH + H+ (R10438, EC 1.8.1.18)
* (1'S,5'S)-Averufin + NADPH + H+ + Oxygen <=> 1'-Hydroxyversicolorone + NADP+ + H2O (R10476)
* 1'-Hydroxyversicolorone + NADPH + H+ + Oxygen <=> Versiconal hemiacetal acetate + NADP+ + H2O (R10477)
* Versicolorone + NADPH + H+ + Oxygen <=> Versiconol acetate + NADP+ + H2O (R10478)
* Versicolorin B + Oxygen + NADPH + H+ <=> Versicolorin A + NADP+ + 2 H2O (R10479)
* Hydrogen sulfide + Polysulfide(n) + NADP+ <=> Polysulfide(n+1) + NADPH + H+ (R10512, EC 1.8.1.19)
* 2 NADPH + 2 H+ + Oxygen <=> 2 NADP+ + 2 H2O (R10518, EC 1.6.3.2)
* (R)-2-Hydroxyacid + NADP+ <=> 2-Oxo acid + NADPH + H+ (R10528, EC 1.1.1.272)
* Long-chain aldehyde + [Protein]-L-cysteine + NADP+ <=> [Protein]-S-(long-chain-acyl)-L-cysteine + NADPH + H+ (R10549, EC 1.2.1.50)
* L-Glyceraldehyde + NADPH + H+ <=> Glycerol + NADP+ (R10563, EC 1.1.1.372)
* dTDP-6-deoxy-D-allose + NADP+ <=> dTDP-4-oxo-6-deoxy-D-allose + NADPH + H+ (R10573, EC 1.1.1.364)
* 4-Hydroxy-2,5-dimethylfuran-3(2H)-one + NADP+ <=> 4-Hydroxy-5-methyl-2-methylenefuran-3(2H)-one + NADPH + H+ (R10593, EC 1.3.1.105)
* D-Glyceraldehyde + NADP+ + H2O <=> D-Glycerate + NADPH + H+ (R10615, EC 1.2.1.89)
* (Z)-Phenylacetaldehyde oxime + NADPH + Oxygen + H+ <=> Mandelonitrile + NADP+ + 2 H2O (R10637)
* dTDP-beta-L-evernosamine + NADPH + H+ + Oxygen <=> dTDP-N-hydroxy-beta-L-evernosamine + NADP+ + H2O (R10662, EC 1.14.13.187)
* dTDP-N-hydroxy-beta-L-evernosamine + NADPH + H+ + Oxygen <=> dTDP-2,3,6-trideoxy-3-C-methyl-4-O-methyl-3-nitroso-beta-L-arabino-hexopyranose + NADP+ + 2 H2O (R10663, EC 1.14.13.187)
* dTDP-beta-L-evernosamine + 2 NADPH + 2 H+ + 2 Oxygen <=> dTDP-2,3,6-trideoxy-3-C-methyl-4-O-methyl-3-nitroso-beta-L-arabino-hexopyranose + 2 NADP+ + 3 H2O (R10664, EC 1.14.13.187)
* UDP-2-acetamido-2,6-dideoxy-beta-L-talose + NADP+ <=> UDP-2-acetamido-2,6-dideoxy-beta-L-arabino-hexos-4-ulose + NADPH + H+ (R10665, EC 1.1.1.367)
* (E)-Phenylacetaldoxime + L-Cysteine + NADPH + Oxygen + H+ <=> S-(Phenylacetothiohydroximoyl)-L-cysteine + NADP+ + 2 H2O (R10670, EC 1.14.14.45, 1.14.-.-)
* (E)-4-Hydroxyphenylacetaldehyde oxime + L-Cysteine + NADPH + Oxygen + H+ <=> S-(Hydroxyphenylacetothiohydroximoyl)-L-cysteine + NADP+ + 2 H2O (R10672, EC 1.14.14.45)
* 20,21-Diprenylterpendole J + 3 Oxygen + 3 NADPH + 3 H+ <=> Lolitrem E + 3 NADP+ + 4 H2O (R10692, EC 1.14.13.-)
* 20,21-Diprenylterpendole C + 3 Oxygen + 3 NADPH + 3 H+ <=> Lolitrem B + 3 NADP+ + 4 H2O (R10694, EC 1.14.13.-)
* Acetone + NADPH + H+ + Oxygen <=> Methyl acetate + NADP+ + H2O (R10704, EC 1.14.13.226)
* 5-Methyl-1-naphthoate + NADPH + H+ + Oxygen <=> 3-Hydroxy-5-methyl-1-naphthoate + NADP+ + H2O (R10725, EC 1.14.13.189)
* (R)-2-Methylpyrrolidine + NADP+ <=> 2-Methyl-1-pyrroline + NADPH + H+ (R10730, EC 1.5.1.48)
* (S)-2-Hydroxyacid + NADP+ <=> 2-Oxo acid + NADPH + H+ (R10786, EC 1.1.1.375)
* L-Arabinose + NADP+ <=> L-Arabinono-1,4-lactone + NADPH + H+ (R10787, EC 1.1.1.376)
* L-Rhamnose + NADP+ <=> L-Rhamnono-1,4-lactone + NADPH + H+ (R10788, EC 1.1.1.377, 1.1.1.378)
* L-Ornithine + NADPH + H+ + Oxygen <=> N5-Hydroxy-L-ornithine + NADP+ + H2O (R10789, EC 1.14.13.195, 1.14.13.196)
* Dihydrosanguinarine + NADP+ <=> Sanguinarine + NADPH + H+ (R10799, EC 1.3.1.107)
* Dihydrochelirubine + NADP+ <=> Chelirubine + NADPH + H+ (R10801, EC 1.3.1.107)
* Very-long-chain (3R)-3-hydroxyacyl-CoA + NADP+ <=> Very-long-chain 3-oxoacyl-CoA + NADPH + H+ (R10826, EC 1.1.1.330)
* Very-long-chain acyl-CoA + NADP+ <=> Very-long-chain trans-2,3-dehydroacyl-CoA + NADPH + H+ (R10828, EC 1.3.1.93)
* L-Allothreonine + NADP+ <=> L-2-Amino-3-oxobutanoic acid + NADPH + H+ (R10851, EC 1.1.1.381)
* L-Allothreonine + NADP+ <=> Aminoacetone + CO2 + NADPH + H+ (R10852, EC 1.1.1.381)
* 3,6-Anhydro-alpha-L-galactopyranose + NADP+ + H2O <=> 3,6-Anhydro-L-galactonate + NADPH + H+ (R10862, EC 1.2.1.92)
* Mycinamicin VIII + NADPH + Oxygen + H+ <=> Mycinamicin VII + NADP+ + H2O (R10875, EC 1.14.13.-)
* Mycinamicin IV + NADPH + Oxygen + H+ <=> Mycinamicin V + NADP+ + H2O (R10877, EC 1.14.13.-)
* Mycinamicin V + NADPH + Oxygen + H+ <=> Mycinamicin II + NADP+ + H2O (R10878, EC 1.14.13.-)
* Mycinamicin IV + NADPH + Oxygen + H+ <=> Mycinamicin I + NADP+ + H2O (R10879, EC 1.14.13.-)
* (R)-Ipsdienol + NADP+ <=> Ipsdienone + NADPH + H+ (R10919, EC 1.1.1.386)
* LysW-L-glutamyl 5-phosphate + NADPH + H+ <=> LysW-L-glutamate 5-semialdehyde + NADP+ + Orthophosphate (R10931, EC 1.2.1.106)
* Tetracenomycin B2 + 2 Oxygen + H2O + 2 NADPH + 2 H+ <=> 8-Demethyltetracenomycin C + 2 NADP+ + 2 H2O (R10954, EC 1.14.13.200)
* 5-Oxopentanoate + NADP+ + H2O <=> Glutarate + NADPH + H+ (R10982, EC 1.2.1.-)
* L-Serine + NADP+ <=> Aminoacetaldehyde + CO2 + NADPH + H+ (R10984, EC 1.1.1.276)
* Cholesterol + Oxygen + NADPH + H+ <=> 7-Dehydrocholesterol + NADP+ + 2 H2O (R11008, EC 1.14.19.21)
* 5,6,7,8-Tetrahydromonapterin + NADP+ <=> 7,8-Dihydromonapterin + NADPH + H+ (R11019, EC 1.5.1.50)
* 5-Guanidino-2-oxopentanoate + NADPH + H+ + Ammonia <=> L-Arginine + NADP+ + H2O (R11032, EC 1.4.1.25)
* dTDP-3,4-dioxo-2,6-dideoxy-D-glucose + NADPH + H+ <=> dTDP-4-oxo-2,6-dideoxy-D-allose + NADP+ (R11051, EC 1.1.1.-)
* 2-Phytyl-1,4-naphthoquinone + NADPH + H+ <=> Demethylphylloquinol + NADP+ (R11061, EC 1.6.5.12)
* 24-Methylenecholesterol + NADPH + H+ <=> 24-epi-Campesterol + NADP+ (R11096, EC 1.3.1.-)
* 24-epi-Campesterol + NADPH + H+ + Oxygen <=> Brassicasterol + NADP+ + 2 H2O (R11097, EC 1.14.19.41)
* Aminopyrrolnitrin + 2 NADPH + 2 Oxygen + 2 H+ <=> Pyrrolnitrin + 2 NADP+ + 2 H2O (R11107, EC 1.14.13.-)
* Acetyl-CoA + 5 Malonyl-CoA + 3 NADPH + 3 H+ <=> 5-Methyl-1-naphthoate + 6 CoA + 5 CO2 + 4 H2O + 3 NADP+ (R11124, EC 2.3.1.236)
* Acetyl-CoA + 5 Malonyl-CoA + 2 NADPH + 2 H+ <=> 2-Hydroxy-5-methyl-1-naphthoate + 6 CoA + 5 CO2 + 3 H2O + 2 NADP+ (R11125, EC 2.3.1.237)
* Protodeoxyviolaceinic acid + Oxygen + NADPH + H+ <=> Deoxyviolaceinic acid + NADP+ + H2O (R11132, EC 1.14.13.224)
* Protodeoxyviolaceinic acid + NADPH + Oxygen + H+ <=> Protoviolaceinic acid + NADP+ + H2O (R11134, EC 1.14.13.217)
* Protoviolaceinic acid + Oxygen + NADPH + H+ <=> Violaceinic acid + NADP+ + H2O (R11135, EC 1.14.13.224)
* Lithocholic acid + NADP+ <=> 3-Oxo-5beta-cholanate + NADPH + H+ (R11145, EC 1.1.1.392)
* Isolithocholate + NADP+ <=> 3-Oxo-5beta-cholanate + NADPH + H+ (R11146, EC 1.1.1.393)
* Rifampicin + NADPH + Oxygen + H+ <=> 2-Hydroxy-2,27-secorifampicin + NADP+ + H2O (R11152, EC 1.14.13.211)
* Asperlicin C + NADPH + H+ + Oxygen <=> Asperlicin E + NADP+ + H2O (R11157, EC 1.14.13.216)
* 4-Hydroxy-3-methylbenzaldehyde + NADP+ + H2O <=> 4-Hydroxy-3-methylbenzoate + NADPH + H+ (R11195, EC 1.2.1.96)
* 4-Hydroxyisophthalate + Oxygen + NADPH + H+ <=> 3,4-Dihydroxybenzoate + H2O + NADP+ + CO2 (R11198, EC 1.14.13.-)
* Bacteriochlorophyll a + 3 NADP+ <=> Geranylgeranyl bacteriochlorophyllide a + 3 NADPH + 3 H+ (R11226, EC 1.3.1.111)
* (S)-2,3,4,5-Tetrahydropyridine-2-carboxylate + NADP+ + 2 H2O <=> L-2-Aminoadipate + NADPH + H+ (R11232, EC 1.2.1.31)
* 3''-Oxoribostamycin + NADPH + H+ <=> Xylostasin + NADP+ (R11266, EC 1.1.1.-)
* 4'-Oxolividamine + NADPH + H+ <=> Lividamine + NADP+ (R11276, EC 1.1.1.-)
* 4'-Oxonebramine + NADPH + H+ <=> Nebramine + NADP+ (R11277, EC 1.1.1.-)
* D-Erythritol 1-phosphate + NADP+ <=> D-Erythrulose 1-phosphate + NADPH + H+ (R11341, EC 1.1.1.402)
* Aurachin C + NADPH + H+ + Oxygen <=> 4-Hydroxy-2-methyl-3-oxo-4-[(2E,6E)-farnesyl]-3,4-dihydroquinoline 1-oxide + NADP+ + H2O (R11383, EC 1.14.13.222)
* Aurachin C + NADPH + H+ + Oxygen <=> Aurachin C epoxide + NADP+ + H2O (R11385, EC 1.14.13.222)
* [F-actin]-L-methionine + NADPH + Oxygen + H+ <=> [F-actin]-L-methionine-(R)-S-oxide + NADP+ + H2O (R11425, EC 1.14.13.225)
* (2S,3R)-Flavan-3-ol + 2 NADP+ <=> Anthocyanidin with a 3-hydroxy group + 2 NADPH + H+ (R11426, EC 1.3.1.112)
* (2S,3S)-Flavan-3-ol + 2 NADP+ <=> Anthocyanidin with a 3-hydroxy group + 2 NADPH + H+ (R11427, EC 1.3.1.112)
* 8 Malonyl-CoA + 7 NADPH + 7 H+ + Acyl-carrier protein <=> 3-Hydroxyhexadeca-4,6,8,10,12,14-hexaenoyl-[acp] + 8 CoA + 8 CO2 + 6 H2O + 7 NADP+ (R11435)
* 2 Malonyl-CoA + Acyl-carrier protein + 2 NADPH + 2 H+ + S-Adenosyl-L-methionine <=> (S)-2-Methylbutanoyl-[acp] + 2 CoA + 2 CO2 + 2 NADP+ + S-Adenosyl-L-homocysteine + H2O (R11445, EC 2.3.1.244)
* (-)-Jasmonic acid + NADPH + H+ + Oxygen <=> trans-12-Hydroxyjasmonic acid + NADP+ + H2O (R11446, EC 1.14.13.228)
* tert-Butyl alcohol + NADPH + H+ + Oxygen <=> 2-Methylpropane-1,2-diol + NADP+ + H2O (R11447, EC 1.14.13.229)
* Tetracycline + NADPH + H+ + Oxygen <=> 11a-Hydroxytetracycline + NADP+ + H2O (R11449, EC 1.14.13.231)
* Eicosanoyl-CoA + 4 Methylmalonyl-CoA + 8 NADPH + 8 H+ + Acyl-carrier protein <=> C32-Mycocerosyl-[acp] + 5 CoA + 4 CO2 + 8 NADP+ + 4 H2O (R11450, EC 2.3.1.111)
* Stearoyl-CoA + 3 Methylmalonyl-CoA + 6 NADPH + 6 H+ + Acyl-carrier protein <=> C27-Mycolipanoyl-[acp] + 4 CoA + 3 CO2 + 6 NADP+ + 3 H2O (R11451, EC 2.3.1.252)
* dTDP-4-oxo-2-deoxy-alpha-D-pentos-2-ene + NADPH + H+ <=> dTDP-4-oxo-2-deoxy-beta-L-xylose + NADP+ (R11474, EC 1.1.1.-)
* tert-Amyl alcohol + NADPH + H+ + Oxygen <=> Isoprenyl alcohol + NADP+ + 2 H2O (R11477, EC 1.14.19.48)
* Reduced flavodoxin + NADP+ <=> Oxidized flavodoxin + NADPH + H+ (R11485, EC 1.19.1.1)
* (2R,3S,4S)-Leucoanthocyanidin + NADP+ <=> (2R,3R)-Dihydroflavonol + NADPH + H+ (R11500, EC 1.1.1.219)
* Geranylgeranyl bacteriochlorophyllide b + 3 NADPH + 3 H+ <=> Bacteriochlorophyll b + 3 NADP+ (R11518, EC 1.3.1.111)
* Oxytetracycline + NADPH + H+ + Oxygen <=> 11a-Hydroxyoxytetracycline + NADP+ + H2O (R11525, EC 1.14.13.231)
* Chlortetracycline + NADPH + H+ + Oxygen <=> 11a-Hydroxy-7-chlortetracycline + NADP+ + H2O (R11526, EC 1.14.13.231)
* 4-Hydroxybenzoyl-[acp] + 8 Malonyl-CoA + 16 NADPH + 16 H+ <=> 17-(4-Hydroxyphenyl)heptadecanoyl-[acp] + 8 CO2 + 8 CoA + 16 NADP+ + 8 H2O (R11615, EC 2.3.1.261)
* 4-Hydroxybenzoyl-[acp] + 9 Malonyl-CoA + 18 NADPH + 18 H+ <=> 19-(4-Hydroxyphenyl)nonadecanoyl-[acp] + 9 CO2 + 9 CoA + 18 NADP+ + 9 H2O (R11616, EC 2.3.1.261)
* 4-Keto-2-undecylpyrroline + NADPH + H+ <=> 2-Undecylpyrrole + NADP+ + H2O (R11663)
* 4-Hydroxy-2,2'-bipyrrole-5-methanol + NADP+ <=> 4-Hydroxy-2,2'-bipyrrole-5-carbaldehyde + NADPH + H+ (R11668)
* (2S)-3-Sulfolactaldehyde + NADP+ + H2O <=> (S)-3-Sulfolactate + NADPH + H+ (R11678, EC 1.2.1.97)
* L-2-Aminoadipate 6-semialdehyde + NADP+ + AMP + Diphosphate <=> L-2-Aminoadipate + NADPH + H+ + ATP (R11679, EC 1.2.1.95)
* Hydroxylaminobenzene + 2 NADP+ + H2O <=> Nitrobenzene + 2 NADPH + 2 H+ (R11744, EC 1.7.1.16)
* Norcraugsodine + NADPH + H+ <=> Norbelladine + NADP+ (R11751, EC 1.4.1.-)
* 6-(1'-Hydroxy-2'-oxopropyl)-tetrahydropterin + NADP+ <=> 6-Pyruvoyltetrahydropterin + NADPH + H+ (R11763, EC 1.1.1.153, 1.1.1.213)
* Tetrahydrobiopterin + NADP+ <=> 6-(1'-Hydroxy-2'-oxopropyl)-tetrahydropterin + NADPH + H+ (R11764, EC 1.1.1.21)
* Tetrahydrobiopterin + NADP+ <=> 7,8-Dihydrobiopterin + NADPH + H+ (R11765, EC 1.5.1.3, 1.5.1.33)
* (2R,3S)-2-Alkyl-3-hydroxyalkanoate + NADP+ <=> (R)-2-Alkyl-3-oxoalkanoate + NADPH + H+ (R11774, EC 1.1.1.412)
* (3R,4R)-3-[(1S)-1-Hydroxyalkyl]-4-(hydroxymethyl)oxolan-2-one + NADP+ <=> (3R,4R)-3-Alkanoyl-4-(hydroxymethyl)oxolan-2-one + NADPH + H+ (R11776, EC 1.1.1.413)
* omega-(Methylthio)alkyl-glucosinolate + NADPH + H+ + Oxygen <=> omega-(Methylsulfinyl)alkyl-glucosinolate + NADP+ + H2O (R11804, EC 1.14.13.237)
* Dimethylamine + NADPH + H+ + Oxygen <=> Methylamine + Formaldehyde + NADP+ + H2O (R11805, EC 1.14.13.238)
* (4R)-4,2'-Dihydroxyisoflavan + NADP+ <=> (3R)-2'-Hydroxyisoflavanone + NADPH + H+ (R11877, EC 1.1.1.348)
* Acetylhydrazine + NADPH + H+ + Oxygen <=> Hepatotoxins + NADP+ + H2O (R11904, EC 1.14.14.-)
* L-Carnitine + NADPH + H+ + Oxygen <=> (3R)-3-Hydroxy-4-oxobutanoate + Trimethylamine + NADP+ + H2O (R11911, EC 1.14.13.239)
* [(3S,4R)-4-Alkanoyl-5-oxooxolan-3-yl]methyl phosphate + NADP+ <=> (4-Alkanoyl-5-oxo-2,5-dihydrofuran-3-yl)methyl phosphate + NADPH + H+ (R11927, EC 1.3.1.113)
* 4-Hydroxybenzoate + 2 NADPH + 2 Bromide + 2 Oxygen + 4 H+ <=> 2,4-Dibromophenol + 2 NADP+ + CO2 + 4 H2O (R12013, EC 1.14.19.55)
* 4-Hydroxybenzoate + NADPH + Bromide + Oxygen + 2 H+ <=> 3-Bromo-4-hydroxybenzoate + NADP+ + 2 H2O (R12015, EC 1.14.19.55)
* 3-Bromo-4-hydroxybenzoate + NADPH + Bromide + Oxygen + 2 H+ <=> 2,4-Dibromophenol + NADP+ + CO2 + 2 H2O (R12016, EC 1.14.19.55)
* 3,4-Dihydroxybenzoate + 2 NADPH + 2 Bromide + 2 Oxygen + 4 H+ <=> 3,5-Dibromobenzene-1,2-diol + 2 NADP+ + CO2 + 4 H2O (R12018, EC 1.14.19.55)
* 3,4-Dihydroxybenzoate + NADPH + Bromide + Oxygen + 2 H+ <=> 3-Bromo-4,5-dihydroxybenzoate + NADP+ + 2 H2O (R12019, EC 1.14.19.55)
* 3-Bromo-4,5-dihydroxybenzoate + NADPH + Bromide + Oxygen + 2 H+ <=> 3,5-Dibromobenzene-1,2-diol + NADP+ + CO2 + 2 H2O (R12020, EC 1.14.19.55)
* Stearoyl-CoA + NADPH + H+ + Oxygen <=> Oleoyl-CoA + NADP+ + 2 H2O (R12048, EC 1.14.19.-)
* Aurachin D + NADPH + H+ + Oxygen <=> Aurachin C + NADP+ + H2O (R12051, EC 1.14.13.-)
* Aurachin B + NADPH + H+ + Oxygen <=> Aurachin B epoxide + NADP+ + H2O (R12052, EC 1.14.13.-)
* Dihydrochanoclavine-I aldehyde + NADP+ <=> Chanoclavine-I aldehyde + NADPH + H+ (R12090, EC 1.3.1.100)
* Dihydro-4-coumaroyl-CoA + NADP+ <=> p-Coumaroyl-CoA + NADPH + H+ (R12112, EC 1.3.1.117)
* Dihydroferuloyl-CoA + NADP+ <=> Feruloyl-CoA + NADPH + H+ (R12113, EC 1.3.1.117)
* 9-Hydroxy-12-oxo-10(E),15(Z)-octadecadienoic acid + NADPH + H+ <=> 9-Hydroxy-12-oxo-15(Z)-octadecenoic acid + NADP+ (R12141, EC 1.3.1.-)
* L-Galactose + NADP+ <=> L-Galactono-1,5-lactone + NADPH + H+ (R12156, EC 1.1.1.-)
* L-Tyrosinal + NADP+ + AMP + Diphosphate <=> L-Tyrosine + NADPH + H+ + ATP (R12235, EC 1.2.1.101)
* Staphylopine + NADP+ + H2O <=> (2S)-2-Amino-4-{[(1R)-1-carboxy-2-(1H-imidazol-4-yl)ethyl]amino}butanoate + Pyruvate + NADPH + H+ (R12237, EC 1.5.1.52)
* (R)-3-(3,4-Dihydroxyphenyl)lactate + NADP+ <=> 3-(3,4-Dihydroxyphenyl)pyruvate + NADPH + H+ (R12252, EC 1.1.1.237)
* Prephytoene diphosphate + NADPH + H+ <=> Lycopaoctaene + Diphosphate + NADP+ (R12280, EC 2.5.1.148)
* 2 Geranylgeranyl diphosphate + NADPH + H+ <=> Lycopaoctaene + 2 Diphosphate + NADP+ (R12281, EC 2.5.1.148)
* Acetyl-CoA + n Malonyl-CoA + n NADPH + n NADH + 2n H+ <=> Long-chain acyl-CoA + n CoA + n CO2 + n NADP+ + n NAD+ + n H2O (R12328, EC 2.3.1.-)
* 6 Malonyl-CoA + 5 NADPH + NADH + 6 H+ <=> (2E,5S,6E,8E,10E)-5-Hydroxydodeca-2,6,8,10-tetraenal + 6 CoA + 5 NADP+ + NAD+ + 6 CO2 + 4 H2O (R12337, EC 2.3.1.281)
* 3beta-Hydroxy-4alpha-methylsteroid-4beta-carboxylate + NADP+ <=> 4alpha-Methyl-3-oxosteroid + NADPH + CO2 + H+ (R12362, EC 1.1.1.417)
* 8 (S)-Methylmalonyl-CoA + Palmitoyl-[(hydroxy)phthioceranic acid synthase] + 16 NADPH + 16 H+ <=> 8 CoA + C40-Phthioceranyl-[(hydroxy)phthioceranic acid synthase] + 16 NADP+ + 8 CO2 + 8 H2O (R12380, EC 2.3.1.287)
* 7 (S)-Methylmalonyl-CoA + Palmitoyl-[(hydroxy)phthioceranic acid synthase] + 14 NADPH + 14 H+ <=> 7 CO2 + C37-Phthioceranyl-[(hydroxy)phthioceranic acid synthase] + 14 NADP+ + 7 CoA + 7 H2O (R12381, EC 2.3.1.287)
* Cycloeucalenone + NADPH + H+ <=> Cycloeucalenol + NADP+ (R12399, EC 1.1.1.270)
* Episterone + NADPH + H+ <=> Episterol + NADP+ (R12400, EC 1.1.1.270)
* Avenastenone + NADPH + H+ <=> Delta7-Avenasterol + NADP+ (R12401, EC 1.1.1.270)
* 3beta-Hydroxysteroid + NADP+ <=> 3-Oxosteroid + NADPH + H+ (R12402, EC 1.1.1.270)
* 4alpha-Carboxy-5alpha-cholesta-8,24-dien-3beta-ol + NADP+ <=> Zymosterone + NADPH + H+ + CO2 (R12404, EC 1.1.1.170)
* Zymosterone + NADPH + H+ <=> Zymosterol + NADP+ (R12405, EC 1.1.1.270)
* 3beta-Hydroxysteroid-4alpha-carboxylate + NADP+ <=> 3-Oxosteroid + CO2 + NADPH + H+ (R12406, EC 1.1.1.170)
* 2 Reduced [2Fe-2S] ferredoxin + NADP+ + H+ <=> 2 Oxidized [2Fe-2S] ferredoxin + NADPH (R12422, EC 1.18.1.7)
* Cyclohexane-1-carbonyl-CoA + NADP+ <=> Cyclohex-1-ene-1-carbonyl-CoA + NADPH + H+ (R12453, EC 1.3.1.120)
* 4-Nitrobenzoyl-CoA + Malonyl-CoA + 4 (S)-Methylmalonyl-CoA + 4 NADPH + 4 H+ <=> Demethylluteothin + 5 CO2 + 6 CoA + 4 NADP+ + 3 H2O (R12467, EC 2.3.1.289)
* 4-Nitrobenzoyl-CoA + Malonyl-CoA + 6 (S)-Methylmalonyl-CoA + 6 NADPH + 6 H+ <=> Demethyldeoxyspectinabilin + 7 CO2 + 8 CoA + 6 NADP+ + 5 H2O (R12468, EC 2.3.1.290)
* Stachydrine + NADPH + H+ + Oxygen <=> N-Methyl-L-proline + Formaldehyde + NADP+ + H2O (R12512, EC 1.14.13.247)
* (6E)-8-Oxogeranial + NADPH + H+ <=> (S)-8-Oxocitronellyl enol + NADP+ (R12518, EC 1.3.1.122)
* (6E)-8-Oxogeranial + NADPH + H+ <=> (R)-8-Oxocitronellyl enol + NADP+ (R12519, EC 1.3.1.123)
* UDP-2-acetamido-2,6-dideoxy-beta-L-lyxo-4-hexulose + NADPH + H+ <=> UDP-2-acetamido-2,6-dideoxy-beta-L-talose + NADP+ (R12552, EC 1.1.1.367)
* UDP-2-acetamido-4-dehydro-2,6-dideoxyglucose + NADPH + H+ <=> UDP-2-acetamido-2,6-dideoxy-alpha-D-glucose + NADP+ (R12556, EC 1.1.1.426, 1.1.1.-)
* NADPH + H2O <=> NADH + Orthophosphate (R12587, EC 3.1.3.108)
* UDP-2-acetamido-2,6-dideoxy-beta-L-lyxo-4-hexulose + NADPH + H+ <=> UDP-2-acetamido-2,6-dideoxy-beta-L-mannose + NADP+ (R12604, EC 1.1.1.-)
* trans-2,3-Dehydroacyl-CoA + NADP+ <=> (2E,4Z)-2,4-Dienoyl-CoA + NADPH + H+ (R12620, EC 1.3.1.34)
* (3E)-3-Enoyl-CoA + NADP+ <=> (2E,4E)-2,4-Dienoyl-CoA + NADPH + H+ (R12629, EC 1.3.1.124)
* (3E)-3-Enoyl-CoA + NADP+ <=> (2E,4Z)-2,4-Dienoyl-CoA + NADPH + H+ (R12630, EC 1.3.1.124)
* D-Xylose + NADP+ <=> D-Xylono-1,4-lactone + NADPH + H+ (R12643, EC 1.1.1.424)
* 7,8-Dihydrobiopterin + NADP+ <=> Biopterin + NADPH + H+ (R12644, EC 1.5.1.33)
* 3 Malonyl-CoA + 5 Methylmalonyl-CoA + 7 NADPH + 7 H+ <=> Protomycinolide IV + 8 CoA + 8 CO2 + 4 H2O + 7 NADP+ (R12660)
* Agroclavine + NADPH + H+ + Oxygen <=> Elymoclavine + NADP+ + H2O (R12827, EC 1.14.13.-)
* Elymoclavine + 2 NADPH + 2 H+ + 2 Oxygen <=> Paspalic acid + 2 NADP+ + 3 H2O (R12828, EC 1.14.13.-)
* Xanthotoxin + NADPH + Oxygen + H+ <=> 5-Hydroxyxanthotoxin + NADP+ + H2O (R12877, EC 1.14.14.-)
* Scopoletin + NADPH + Oxygen + H+ <=> Fraxetin + NADP+ + H2O (R12878, EC 1.14.14.-)
* Esculetin + NADPH + Oxygen + H+ <=> 6,7,8-Trihydroxycoumarin + NADP+ + H2O (R12879, EC 1.14.14.-)
* 3-Dehydroshikimate + NADP+ <=> 3,5-Dehydroshikimate + NADPH + H+ (R12885, EC 1.1.1.25)
* L-Aspartate + 3 NADPH + 3 H+ + 3 Oxygen <=> (2S)-2-Nitrobutanedioate + 3 NADP+ + 4 H2O (R12907, EC 1.14.13.248)
* L-Aspartate + NADPH + H+ + Oxygen <=> N-Hydroxy-L-aspartate + NADP+ + H2O (R12908, EC 1.14.13.248)
* N-Hydroxy-L-aspartate + NADPH + H+ + Oxygen <=> N,N-Dihydroxy-L-aspartate + NADP+ + H2O (R12909, EC 1.14.13.248)
* (2S)-2-Nitrosobutanedioate + NADPH + H+ + Oxygen <=> (2S)-2-Nitrobutanedioate + NADP+ + H2O (R12911, EC 1.14.13.248)
* 3-Amino-4-hydroxybenzoate + NADPH + H+ + Oxygen <=> 3-Amino-2,4-dihydroxybenzoate + NADP+ + H2O (R12912, EC 1.14.13.249)
* (8S)-8-Amino-7-oxononanoate + Protein lysine + NADPH + H+ <=> [Protein]-N6-[(2S,3R)-2-amino-8-carboxyoctan-3-yl]-L-lysine + H2O + NADP+ (R12949, EC 2.6.1.121)
* [Protein]-N6-[(2S,3R)-2-amino-8-carboxyoctan-3-yl]-L-lysine + CO2 + H2O + NADP+ <=> (7R,8S)-8-Amino-7-(carboxyamino)nonanoate + [Protein]-(S)-2-amino-6-oxohexanoate + NADPH + H+ (R12950, EC 2.6.1.121)
* Hypotaurine + NADPH + H+ + Oxygen <=> Taurine + NADP+ + H2O (R12959, EC 1.8.1.-)
* alpha-L-Arabinopyranose + NADP+ <=> L-Arabinono-1,4-lactone + NADPH + H+ (R12972, EC 1.1.1.376)
* 8-[(1R,2R)-3-Oxo-2-{(Z)-pent-2-enyl}cyclopentyl]octanoate + NADP+ <=> (9R,13R)-12-Oxo-phytodienoic acid + NADPH + H+ (R12992, EC 1.3.1.42)
* D-Glucose + NADP+ <=> 6-Dehydro-D-glucose + NADPH + H+ (R12997, EC 1.1.1.432)
* Secondary-alkyl amine + NADP+ + H2O <=> Ketone + NADPH + Ammonia + H+ (R13022, EC 1.4.1.28)
* L-Tyrosine + NADPH + Oxygen + H+ <=> 3,4-Dihydroxy-L-phenylalanine + NADP+ + H2O (R13031, EC 1.14.-.-)
* 3,4-Dihydroxy-L-phenylalanine + NADPH + Oxygen + H+ <=> 2-Carboxy-2,3-dihydro-5,6-dihydroxyindole + NADP+ + 2 H2O (R13032, EC 1.14.-.-)
* 5(S)-HETE + NADP+ <=> 5-OxoETE + NADPH + H+ (R13040, EC 1.1.1.-)
* 11alpha-Hydroxy-9,15-dioxoprostanoate + NADP+ <=> (13E)-11alpha-Hydroxy-9,15-dioxoprost-13-enoate + NADPH + H+ (R13042, EC 1.3.1.48)
* Daidzein + NADPH + H+ <=> (R)-Dihydrodaidzein + NADP+ (R13054, EC 1.3.1.-)
* (S)-Dihydrodaidzein + NADPH + H+ <=> (3S,4R)-Tetrahydrodaidzein + NADP+ (R13056, EC 1.1.1.-)
* beta-L-Fucopyranose + NADP+ <=> L-Fucono-1,5-lactone + NADPH + H+ (R13105, EC 1.1.1.435)
* Fumagillol + NADP+ <=> 5-Dehydrofumagillol + NADPH + H+ (R13106, EC 1.1.1.437)
* L-Glutamate 5-semialdehyde + NADP+ + H2O <=> L-Glutamate + NADPH + H+ (R13148, EC 1.2.1.88)
* 3-Oxo-5beta-steroid + NADP+ <=> 3-Oxo-Delta4-steroid + NADPH + H+ (R13168, EC 1.3.1.3)
* NADPH + NAD+ + H+ <=> NADP+ + NADH + H+ (R13176, EC 7.1.1.1)
* 9 ATP + 6 NADPH + 3 CO2 + 5 H2O + 6 H+ <=> 9 ADP + 6 NADP+ + D-Glyceraldehyde 3-phosphate + 8 Orthophosphate (R13205)
* 3 ATP + NADPH + 3 CO2 + HCO3- + NADH + 4 Reduced ferredoxin + Hydroquinone + 6 H+ <=> 3 ADP + NADP+ + Oxaloacetate + 3 Orthophosphate + NAD+ + 4 Oxidized ferredoxin + Quinone + H2O (R13206)
* 3 ATP + NADPH + 4 CO2 + NADH + 4 Reduced ferredoxin + Hydroquinone + 6 H+ <=> 2 ADP + AMP + NADP+ + Oxaloacetate + 2 Orthophosphate + Diphosphate + NAD+ + 4 Oxidized ferredoxin + Quinone (R13207)
* ATP + 2 NADPH + 2 CO2 + CoA + NADH + 2 Reduced ferredoxin + 5 H+ <=> ADP + 2 NADP+ + Acetyl-CoA + Orthophosphate + NAD+ + 2 Oxidized ferredoxin + 2 H2O (R13208)
* 5 ATP + 6 NADPH + 3 HCO3- + Quinone + 6 H+ <=> 3 ADP + 2 AMP + 6 NADP+ + Pyruvate + 3 Orthophosphate + 2 Diphosphate + Hydroquinone + H2O (R13209)
* 3 ATP + 2 NADPH + 2 CO2 + CoA + 2 Reduced ferredoxin + Hydroquinone + H2O + 4 H+ <=> ADP + 2 AMP + 2 NADP+ + Acetyl-CoA + 3 Orthophosphate + Diphosphate + 2 Oxidized ferredoxin + Quinone (R13210)
* 4 ATP + 5 NADPH + 2 HCO3- + CoA + NAD+ + 4 H+ <=> 2 ADP + 2 AMP + 5 NADP+ + Acetyl-CoA + 2 Orthophosphate + 2 Diphosphate + NADH + H2O (R13211)
* 3-Oxo-5alpha-steroid + NADP+ <=> 3-Oxo-Delta4-steroid + NADPH + H+ (R13214, EC 1.3.1.22)
* 5alpha-Pregnan-17alpha-ol-3,20-dione + NADP+ <=> 17alpha-Hydroxyprogesterone + NADPH + H+ (R13215, EC 1.3.1.22)
* 5alpha-Pregnan-17alpha-ol-3,20-dione + NADPH + H+ <=> 5alpha-Pregnane-3alpha,17alpha-diol-20-one + NADP+ (R13217, EC 1.1.1.357)
* Androsterone + NADPH + H+ <=> Androstan-3alpha,17beta-diol + NADP+ (R13219, EC 1.1.1.51, 1.1.1.64)
* 5alpha-Androstane-3,17-dione + NADPH + H+ <=> Dihydrotestosterone + NADP+ (R13220, EC 1.1.1.51, 1.1.1.64)
* 3 ATP + NADPH + 3 CO2 + HCO3- + 2 NADH + 4 Reduced ferredoxin + 7 H+ <=> 3 ADP + NADP+ + Oxaloacetate + 3 Orthophosphate + 2 NAD+ + 4 Oxidized ferredoxin + H2O (R13222)
* Acetyl-CoA + n Malonyl-CoA + n NADPH + n NADH + 2n H+ <=> Very-long-chain acyl-CoA + n CoA + n CO2 + n NADP+ + n NAD+ + n H2O (R13255, EC 2.3.1.-)
* Long-chain (3R)-3-hydroxyacyl-[acyl-carrier protein] + NADP+ <=> Long-chain 3-oxoacyl-[acyl-carrier protein] + NADPH + H+ (R13259, EC 1.1.1.-)
* Very-long-chain (3R)-3-hydroxyacyl-[acyl-carrier protein] + NADP+ <=> Very-long-chain 3-oxoacyl-[acyl-carrier protein] + NADPH + H+ (R13263, EC 1.1.1.-)
* Ultra-long-chain mono-unsaturated (3R)-3-hydroxyacyl-[acyl-carrier protein] + NADP+ <=> Ultra-long-chain mono-unsaturated 3-oxo-fatty acyl-[acyl-carrier protein] + NADPH + H+ (R13267, EC 1.1.1.-)
* Ultra-long-chain di-unsaturated (3R)-3-hydroxyacyl-[acyl-carrier protein] + NADP+ <=> Ultra-long-chain di-unsaturated 3-oxo-fatty acyl-[acyl-carrier protein] + NADPH + H+ (R13271, EC 1.1.1.-)
* Trehalose monomycolate + NADP+ <=> Trehalose mycolic-beta-ketoester + NADPH + H+ (R13276)
* Putrescine + NADPH + H+ + Oxygen <=> N-Hydroxyputrescine + NADP+ + H2O (R13286, EC 1.14.13.252)
* N1-[(S)-3-amino-3-carboxypropyl]agmatine + NADP+ + H2O <=> Agmatine + L-Aspartate 4-semialdehyde + NADPH + H+ (R13291, EC 1.5.1.55)
* 18-Hydroxynorfluorocurarine + NADPH + H+ <=> Wieland-Gumlich aldehyde + NADP+ (R13333, EC 1.5.1.57)
* Dihydroprecondylocarpine acetate + NADP+ <=> Precondylocarpine acetate + NADPH + H+ (R13345, EC 1.3.1.128)
* 17-Dehydrostemmadenine + NADP+ <=> 3,17-Didehydrostemmadenine + NADPH (R13348, EC 1.5.1.56)
* Stemmadenine + NADP+ <=> 17-Dehydrostemmadenine + NADPH + H+ (R13349, EC 1.1.1.439)
* Rhazimol + NADP+ <=> Rhazimal + NADPH + H+ (R13377, EC 1.1.1.440)
* (20S)-19,20-Dihydrovomilenine + NADP+ <=> Vomilenine + NADPH + H+ (R13383, EC 1.3.1.73)
* Dolichol + NADP+ <=> Dolichal + NADPH + H+ (R13403, EC 1.1.1.441)
* Dolichal + NADP+ <=> ditrans,polycis-Polyprenal + NADPH + H+ (R13444, EC 1.3.1.94)
* Dehydrosecodine + Acetate + NADP+ <=> Precondylocarpine acetate + NADPH + H+ (R13445, EC 1.3.1.128)
* (2R)-2-Hydroxy-4-(methylsulfanyl)butanoate + NADP+ <=> 4-Methylthio-2-oxobutanoic acid + NADPH + H+ (R13446, EC 1.1.1.-)
* 2 (3R)-3-Isocyanobutanoyl-[acyl-carrier protein] + L-Lysyl-[L-lysyl-carrier protein] + 2 NADPH <=> (3R)-N-[(2S)-1-Hydroxy-6-[(3R)-3-isocyanobutanamido]hexan-2-yl]-3-isocyanobutanamide + [L-Lysyl-carrier protein] + 2 Acyl-carrier protein + 2 NADP+ (R13508, EC 2.3.1.329)
* 4-Nitrobenzoate + 2 NADPH + 2 H+ <=> 4-Hydroxylaminobenzoate + 2 NADP+ + H2O (R13557, EC 1.7.1.-)
* (2S)-2,3-Dihydroxypropane-1-sulfonate + NADP+ <=> 2-Oxo-3-hydroxypropane-1-sulfonate + NADPH + H+ (R13574, EC 1.1.1.-)

## Pathways
* Photosynthesis (map00195)
* Glutathione metabolism (map00480)
* Metabolic pathways (map01100)
* Thyroid hormone synthesis (map04918)
* Aldosterone synthesis and secretion (map04925)
* Alcoholic liver disease (map04936)
* Chemical carcinogenesis - reactive oxygen species (map05208)
* Diabetic cardiomyopathy (map05415)

## Networks
* Steroid hormone biosynthesis (nt06019)
* Glutathione biosynthesis (nt06026)
* Lysine degradation (nt06036)

## Cross-references
* CAS: 2646-71-1
* PubChem: 3307
* ChEBI: 16474
* PDB-CCD: NDP[PDBj]
* J-GLOBAL: J208.978E
